Pathway figure: Major metabolic pathway of cyclophosphamide
Paper: The Role of Antioxidants in Ameliorating Cyclophosphamide-Induced Cardiotoxicity. Muluken Altaye Ayza, et al. Oxid Med Cell Longev. 2020;2020:4965171. PMC7238386, F1
Automatic matches of the figure's words to Homo sapiens gene names (unchecked): CYP2B6, CYP2C19, ALDH1A1, ALDH2, ALDH1A3, ALDH9A1, ALDH5A1, ALDH3A1, ALDH3B1, ALDH3A2, ALDH7A1, ALDH1A2
